# secreted effector OspG
KEGG ortholog K13792
Symbol: ospG

Pathways:
Shigellosis (map05131)

Networks:
Shigella (nt06182)
TNF signaling (nt06516)
Shigella OspG to TNF-NFKB signaling pathway (N00942)

References:
Kim DW et al. The Shigella flexneri effector OspG interferes with innate immune responses by targeting ubiquitin-conjugating enzymes. Proc Natl Acad Sci U S A 102:14046-51 (2005) doi:10.1073/pnas.0504466102
